Type: chemical
Organism: Homo sapiens

Targets:
- [this chemical] down-regulates ABL1 by chemical inhibition. Other

Regulator: DCC-2036
Identifier: CHEBI:62166